Drug group: Levocabastine
KEGG drug group DG01035

[Class]
* Anti-allergic agent
* DG01557  Histamine receptor antagonist
* DG01482  Histamine receptor H1 antagonist

[Members]
* D08117  Levocabastine (INN)
* D01717  Levocabastine hydrochloride (JAN/USP)  <JP>

[Comment]
* ATC code: R01AC02 S01GX02
